Relations of Homo sapiens GYG2P1 in Comparative Toxicogenomics Database, through Pathway Commons

GYG2P1 is affected by ethylparaben [PMID 37690743].